Measured equilibrium constants and enthalpies of enzyme-catalysed reactions
ATP(aq) + L-lysine(aq) + tRNA-Lys(aq) = AMP(aq) + pyrophosphate(aq) + L-lysyl-tRNA-Lys(aq)
  06AIR2 Method: radioactivity.
  - K' 1.22, T 303.15 K, pH 7.4, pMg 2.82, rating A
  - K' 1.17, T 303.15 K, pH 7.4, pMg 2.82, rating A
  - K' 2.72, T 303.15 K, pH 7.4, pMg 1.76, rating A
  - K' 2.4, T 303.15 K, pH 7.4, pMg 1.87, rating A
  - K' 1.98, T 303.15 K, pH 7.4, pMg 2.02, rating A
  - K' 1.92, T 303.15 K, pH 7.4, pMg 2.12, rating A
  - K' 1.43, T 303.15 K, pH 7.4, pMg 2.46, rating A
  - K' 1.9, T 303.15 K, pH 7.4, pMg 2.12, rating A
  - K' 2.34, T 303.15 K, pH 7.4, pMg 1.87, rating A
  - K' 1.31, T 303.15 K, pH 7.4, pMg 2.6, rating A
  - K' 1.67, T 303.15 K, pH 7.4, pMg 2.26, rating A
  - K' 1.46, T 303.15 K, pH 7.4, pMg 2.46, rating A
  - K' 1.68, T 303.15 K, pH 7.4, pMg 2.26, rating A
  - K' 0.85, T 303.15 K, pH 7.4, pMg 3.22, rating A
  - K' 1.33, T 303.15 K, pH 7.4, pMg 2.6, rating A
  - K' 2.05, T 303.15 K, pH 7.4, pMg 2.02, rating A
  - K' 1.16, T 303.15 K, pH 7.4, pMg 3.22, rating A
  - K' 2.63, T 303.15 K, pH 7.4, pMg 1.76, rating A

Thermodynamics of the reactions of lysine-tRNA ligase (EC 6.1.1.6), NIST TECRDB.